Leucyl-leucine (cpd08189) in ModelSEED biochemistry

formula C12H24N2O3, charge 0, mass 244.0; SMILES CC(C)C[C@H](NC(=O)[C@@H]([NH3+])CC(C)C)C(=O)[O-]; InChIKey LCPYQJIKPJDLLB-UWVGGRQHSA-N

Synonyms: L-leucyl-L-leucine; Leu-Leu

KEGG C11332; MetaCyc L-LEUCYL-L-LEUCINE

Formed in:
- H2O [inside] + ATP [inside] + Leucyl-leucine [outside] => ADP [inside] + Phosphate [inside] + H+ [inside] + Leucyl-leucine [inside] (rxn18661, EC 3.6.3.23)